MutS-beta complex

Organism: Homo sapiens

Subunits
DNA mismatch repair protein Msh2 (MSH2, UniProt P43246). Component of the post-replicative DNA mismatch repair system (MMR). Forms two different heterodimers: MutS alpha (MSH2-MSH6 heterodimer) and MutS beta (MSH2-MSH3 heterodimer) which binds to DNA mismatches thereby initiating DNA repair. When bound, heterodimers bend the DNA helix and shields approximately 20 base pairs. MutS alpha recognizes single base mismatches and dinucleotide insertion-deletion loops (IDL) in the DNA. MutS beta recognizes larger insertion-deletion loops up to 13 nucleotides long. After mismatch binding, MutS alpha or beta forms a ternary complex with the MutL alpha heterodimer, which is thought to be responsible for directing the downstream MMR events, including strand discrimination, excision, and resynthesis. ATP binding and hydrolysis play a pivotal role in mismatch repair functions. The ATPase activity associated with MutS alpha regulates binding similar to a molecular switch: mismatched DNA provokes ADP-->ATP exchange, resulting in a discernible conformational transition that converts MutS alpha into a sliding clamp capable of hydrolysis-independent diffusion along the DNA backbone. This transition is crucial for mismatch repair. MutS alpha may also play a role in DNA homologous recombination repair. In melanocytes may modulate both UV-B-induced cell cycle regulation and apoptosis.
DNA mismatch repair protein Msh3 (MSH3, UniProt P20585). Component of the post-replicative DNA mismatch repair system (MMR). Heterodimerizes with MSH2 to form MutS beta which binds to DNA mismatches thereby initiating DNA repair. When bound, the MutS beta heterodimer bends the DNA helix and shields approximately 20 base pairs. MutS beta recognizes large insertion-deletion loops (IDL) up to 13 nucleotides long. After mismatch binding, forms a ternary complex with the MutL alpha heterodimer, which is thought to be responsible for directing the downstream MMR events, including strand discrimination, excision, and resynthesis.